MNXR201680: reaction in the MetaNetX namespace

Reaction: PMF (MNXM01) [side 1] + agmatine (MNXM328) [side 2] = PMF (MNXM01) [side 2] + agmatine (MNXM328) [side 1]
Mass and charge balanced. Transport between compartments.
Compounds:
- PMF (MNXM01; mnx:PMF), H, charge 1, SMILES [H+]
- agmatine (MNXM328; chebi:58145), C5H16N4, charge 2, SMILES NC(=[NH2+])NCCCC[NH3+]

The same reaction in each source database:
- Rhea 72127: agmatine(in) + H(+)(out) = agmatine(out) + H(+)(in)
